Caption: A schematic illustration of regulating the PI3K/AKT pathway by 14‐3‐3 σ in CRC. Phosphorylated AKT binds to DNA, causing expression of genes involved in cell migration, invasion, and CRC progression. 14‐3‐3σ interacts with AKT and inhibits its phosphorylation by AKT kinase, preventing its interaction with DNA. LASP1, a positive regulator of PI3K/AKT, causes ubiquitination of 14‐3‐3σ, leading to its degradation and suppressing its inhibitory effects on AKT activation
Paper: The Importance of 14‐3‐3 Proteins in Colorectal Cancer Regulation: Mechanisms of Function and Clinical Opportunities. Samaneh Dodge, et al. Biomed Res Int. 2026;2026(NA). PMC13263645, F3
Pathway figure: Schematic illustration of regulating the PI3K/AKT pathway by 14‐3‐3 σ in CRC
